Organism: Haemophilus influenzae (strain PittEE)

Member: Acyl carrier protein, gene acpP (CGSHiEE_02515), UniProt A5UAZ7
  Location: Cytoplasm
  Function: Carrier of the growing fatty acid chain in fatty acid biosynthesis.
  Evidence for the pathway: by sequence model

Pathway: fatty acid biosynthesis (lipid metabolism) in Haemophilus influenzae (strain PittEE).
